L-leucine biosynthesis in Shigella flexneri serotype 5b (strain 8401)

Class: Amino-acid biosynthesis

Sub-pathway: L-leucine from 3-methyl-2-oxobutanoate
Step 1 of 4: 2-isopropylmalate synthase, gene leuA (SFV_0066), UniProt Q0T8C4, EC 2.3.3.13
  3-methyl-2-oxobutanoate + acetyl-CoA + H2O = (2S)-2-isopropylmalate + CoA + H(+) [RHEA:21524]
  Cofactors: Mn(2+)
  Location: Cytoplasm
  Evidence for the pathway: by sequence model
Step 2 of 4: 3-isopropylmalate dehydratase large subunit, gene leuC (SFV_0064), UniProt Q0T8C6, EC 4.2.1.33
  (2R,3S)-3-isopropylmalate = (2S)-2-isopropylmalate [RHEA:32287]
  Cofactors: [4Fe-4S] cluster
  Function: Catalyzes the isomerization between 2-isopropylmalate and 3-isopropylmalate, via the formation of 2-isopropylmaleate.
  Evidence for the pathway: by sequence model
Step 2 of 4: 3-isopropylmalate dehydratase small subunit, gene leuD (SFV_0063), UniProt Q0T8C7, EC 4.2.1.33
  (2R,3S)-3-isopropylmalate = (2S)-2-isopropylmalate [RHEA:32287]
  Function: Catalyzes the isomerization between 2-isopropylmalate and 3-isopropylmalate, via the formation of 2-isopropylmaleate.
  Evidence for the pathway: by sequence model
